SynGO synapse annotation of RGS4
Organism: Macaca mulatta
Type: Gene Ontology causal activity model
Rationale: Figure 5, S3: immunogold EM imaging of RGS4 protein in macaque prefrontal cortex showed localization to dendritic spines. RGS4 in distal dendrites was directly associated with synapses. "Synapse-associated particles were separated by 15-35 nm from the postsynaptic membrane, and rarely were embedded in the postsynaptic density (PSD) per se. Note that the label is distributed across from both central and peripheral portions of the synaptic disk, and involves asymmetric and to a lesser extent symmetric axodendritic synapses, exemplified in Figure 5A,C, respectively. Seventy-six percent of RGS4-labeled axodendritic synapses were type I, asymmetric junctions (see Table 2). However, RGS4 expression in type II, symmetric synapses could be underestimated as we excluded synapses captured at oblique planes, and those that could not be unequivocally categorized in a single section.". Experimental description: M&M: "The 3 adult rhesus macaques in this study were maintained and euthanized in accordance with the guidelines of Yale University Institutional Animal Care and Use Committee". abstract: "Here we present an ultrastructural reference map of RGS4 protein in macaque PFC based on immunogold electron microscopic analysis." antibody: "The immunoaffinity purified RGS4 antibody (IgY) was raised in chicken against amino acids 127-205 of the RGS4 protein C-terminus (Abcam, Cambridge, MA), and recognizes human and rodent RGS4 based on sequence homology."

Annotated activities:
1. activity of RGS4 [electron microscopy, immunodetection assay: PMID 19153107]
   occurs in: postsynaptic cytosol (part of cerebral cortex) [PMID 19153107]

Gene products: RGS4